Drug: Freeze-dried live attenuated measles-rubella combined vaccine
KEGG drug D08804
Also called: Mearubik (TN)

Properties:
  Component: Freeze-dried live attenuated measles vaccine, Freeze-dried live attenuated rubella vaccine

Efficacy:
  Active immunization

Classification:
  Anatomical Therapeutic Chemical (ATC) classification > J ANTIINFECTIVES FOR SYSTEMIC USE > J07 VACCINES > J07B VIRAL VACCINES > J07BD Measles vaccines > J07BD53 Measles, combinations with rubella, live attenuated
  Therapeutic category of drugs in Japan > 6  Agents against pathologic organisms and parasites > 63  Biological preparations > 636  Mixed biological preparations > 6369  Others
  New drug approvals in Japan [br08318.html] > Drugs with new active ingredients

Comment:
  Therapeutic category: 6369
  ATC code: J07BD53
  Product: D08804<JP>

Cross-references:
  PubChem: 96025487
